A compound

Properties
* Formula: CoSO4
* Exact mass: 154.8849
* Mol weight: 155.00

Classification
* Risk category of Japanese OTC drugs > Second-class OTC drugs > Inorganic and organic chemicals > Cobalt sulfate

The compound described above: Cobaltous sulfate
KEGG compound C17383

Cross-references
* CAS: 10124-43-3
* PubChem: 96023736
* ChEBI: 53470
* J-GLOBAL: J43.793J
